Caption: Model for regulation of meiotic progression by the Spo1 lipase. The model proposes that a reduction in PI [and PI(4)P] levels below a critical threshold is required for progression of meiosis at MI, MII, and spore formation. This implies that at higher levels PIPs negatively regulate the process. The decrease can be achieved by Spo1 or in part by other PI-specific lipases (such as Plb3) and/or high-copy expression of GPI-anchored proteins, which utilize PI for their anchor synthesis. In this model, the accumulation of Lyso-PI and fatty acids (products of PLB activity) may also serve as positive signals for meiotic progression. Other components of this pathway identified by genetic (Spo14 and Spo19) and physical (Spo23) interaction studies are indicated at the stages where they are thought to function in meiosis (see text for details).
Paper: Genetic Evidence for a SPO1-Dependent Signaling Pathway Controlling Meiotic Progression in Yeast. Gela G. Tevzadze, et al. Genetics. 2007 Mar;175(3):1213-1227. PMC1840080, F10
Pathway figure: F igure  10.—
